Pretetramid (cpd19561) in ModelSEED biochemistry

formula C19H12NO6, charge -1, mass 351.0; SMILES NC(=O)c1c(O)cc2cc3cc4cccc(O)c4c([O-])c3c(O)c2c1O; InChIKey ZZAJNFHIGVVCFT-UHFFFAOYSA-M

Synonyms: 1,3,10,11,12-pentahydroxytetracene-2-carboxamide; Pretetramide; pretetramide

KEGG C18295; MetaCyc CPD-19275

Formed in:
- Nonaketamide tricyclic intermediate <=> Pretetramid (rxn16058)
- OxyC-tricyclic <=> H+ + ACP + Pretetramid (rxn43115)
Consumed in:
- S-Adenosyl-L-methionine + Pretetramid <=> S-Adenosyl-homocysteine + H+ + 6-Methylpretetramide (rxn16051, EC 2.1.1.-, 2.1.1.M31)